Pathway figure: VEGF signaling pathway
Paper: Understanding the Role of Endothelial Cells in Glioblastoma: Mechanisms and Novel Treatments. Gabrielle Hovis, et al. Int J Mol Sci. 2024 Jun;25(11). PMC11173095, F3
Automatic matches of the figure's words to Homo sapiens gene names (unchecked): FRS2, FRK, SRC, GRB2, SHB, GSK3B, MTOR

Caption: VEGF signaling pathway. VEGF binds to VEGFR-2 receptors on the surface of endothelial cells to promote cellular proliferation and migration, vascular permeability, and gene expression. Ultimately, VEGF induces angiogenesis through numerous pathways. This figure provides a simplification of VEGF signaling in angiogenesis with mention of key factors and pathways, including Src, SCK, Grb2, SHB, Ras-Raf-MEK-ERK, PLCγ/PKC, and PI3K-Akt [58,72]. Created with BioRender.com. VEGF, vascular endothelial growth factor; VEGFR, vascular endothelial growth factor receptor
